# diacylglycerol/phytol O-acyltransferase
KEGG ortholog K27538
Symbol: PES
EC: 2.3.1.20, 2.3.1.314

Reactions catalysed
  Triacylglycerol + CoA <=> 1,2-Diacyl-sn-glycerol + Acyl-CoA (R02251)
  Long-chain acyl-CoA <=> Wax ester (R09474)

Pathways
  Cutin, suberine and wax biosynthesis (map00073)
  Glycerolipid metabolism (map00561)
  Metabolic pathways (map01100)
  Biosynthesis of secondary metabolites (map01110)

Modules
  Triacylglycerol biosynthesis (M00089)

Functional classification
  Enzymes > 2. Transferases > 2.3  Acyltransferases > 2.3.1  Transferring groups other than aminoacyl groups > 2.3.1.20  diacylglycerol O-acyltransferase
  Enzymes > 2. Transferases > 2.3  Acyltransferases > 2.3.1  Transferring groups other than aminoacyl groups > 2.3.1.314  phytol O-acyltransferase

Genes in model organisms
  Arabidopsis thaliana (thale cress): PES1, AT3G02030, AT3G26820, PES2, AT5G41120, AT5G41130
  Oryza sativa japonica (Japanese rice): 4325812, 4347534

Cross-references
  GO: 0004144

References
  Lippold F et al. Fatty acid phytyl ester synthesis in chloroplasts of Arabidopsis. Plant Cell 24:2001-14 (2012) PMID:22623494
